Kinetic measurements of one enzymatic reaction
Homo sapiens: Hexosyltransferases (EC 2.4.1). Source: Oligosaccharide specificity of normal human hepatocyte alpha 1-3 fucosyltransferase (PMID 8323955).
  forward direction; tissue hepatocyte; pH 7.5, 37 °C; concentration(GDP-L-fucose) 2.7e-05 M, Km(N-Acetyllactosamine) 0.0026 M, concentration(N-Acetyllactosamine) 0.0005 to 0.017 M

Reaction: GDP-L-fucose + N-Acetyllactosamine <-> GDP + 1,4-beta-D-Galactosyl-(alpha-1,3-L-fucosyl)-N-acetyl-D-glucosamine (SABIO-RK)